trip4 (ZFIN:ZDB-GENE-040724-92)
GO-CAM causal activity model. Organism: Danio rerio.

Annotated activities:
- trip4 acts causally upstream of or within myotome development [PMID 26924529]
- trip4 acts causally upstream of or within axonogenesis [PMID 26924529]
- trip4 acts causally upstream of or within neuromuscular junction development [PMID 26924529]
- trip4 acts causally upstream of or within thigmotaxis [PMID 26924529]